Reaction: Cycloeucalenol <-> Obtusifoliol (SABIO-RK)
Pathways: Biosynthesis of secondary metabolites; Metabolic pathways; Steroid biosynthesis
KEGG Reaction: R03775